Vestibular receptor cell morphogenesis enabled by cldn3c Drer
GO-CAM causal activity model. Organism: Danio rerio.
Gene products: cldn3c

Activities:
1. activity of cldn3c [PMID 34046408]
   is causally upstream of or within neuromast hair cell morphogenesis [PMID 34046408]

2. activity of cldn3c [PMID 34046408]
   is causally upstream of or within vestibular receptor cell morphogenesis [PMID 34046408]

3. activity of cldn3c [PMID 34046408]
   is causally upstream of or within sensory perception of sound [PMID 34046408]
Other statements:
- cldn3c
- molecular_function
- neuromast hair cell morphogenesis
- vestibular receptor cell morphogenesis